Candidate Homo sapiens genes, from OCR of the figure and alias matching: AACS, MVK, IDE, CR1L

Caption: Biosynthetic pathway of pharmaceutical terpenoids. MVA, mevalonic acid; MEP, methylerythritol phosphate; PYR, pyruvate; G3P, glyceraldehyde-3-phosphate; IDP, isopentenyl diphosphate; DMADP, dimethylallyl diphosphate; FDP, farnesyl diphosphate; GDP, geranyl diphosphate; GGDP, geranylgeranyl diphosphate; ER, endoplasmic reticulum; DXP, 1-deoxy-D-xylulose-5-phosphate; DXS, DXP synthase; MEP, 2-C-methyl-D-erythritol-4-phosphate; DXR, DXP reductase; CDP-ME, 4-diphosphocytidyl-2-C-methyl-D-erythritol; CMS, CDP-ME synthase; CDP-MEP, CDP-ME 2-phosphate; CMK, CDP-ME kinase; MEcPP, 2-C-methyl-D-erythritol-2,4-cyclodiphosphate; MCS, MEcPP synthase; HMBPP, 1-hydroxy-2-methyl-2-(E)-butenyl-4-diphosphate; HDS, HMBPP synthase; HDR, HMBPP reductase; AACS, acetoacetyl-CoA synthase; HMGS, hydroxymethylglutaryl (HMG)-CoA synthase; HMGR, HMG-CoA reductase; MVK, mevalonate kinase; PMK, phosphomevalonate kinase; PMD, mevalonate diphosphate decarboxylase; IDI, isopentenyl diphosphate isomerase; GDS, geranyl diphosphate synthase; FDS, farnesyl diphosphate synthase; GGDS, geranylgeranyl diphosphate synthase; SQS, squalene synthase; CrtB, phytoene synthase.
Paper: Plant Metabolic Engineering Strategies for the Production of Pharmaceutical Terpenoids. Xu Lu, et al. Front Plant Sci. 2016;7:1647. PMC5099148, FIGURE 1
Pathway figure: Biosynthetic pathway of pharmaceutical terpenoids
